Reaction: (2E,11Z,14Z)-eicosatrienoyl-CoA + H2O = (3R)-hydroxy-(11Z,14Z)-eicosadienoyl-CoA
Mass and charge balanced.
Compounds:
- (2E,11Z,14Z)-eicosatrienoyl-CoA (MNXM145821; chebi:76409), C41H64N7O17P3S, charge -4, SMILES CCCCC/C=C\C/C=C\CCCCCCC/C=C/C(=O)SCCNC(=O)CCNC(=O)[C@H](O)C(C)(C)COP(=O)([O-])OP(=O)([O-])OC[C@H]1O[C@@H](N2C=NC3=C2N=CN=C3N)[C@H](O)[C@@H]1OP(=O)([O-])[O-]
- H2O (WATER; mnx:WATER), H2O, charge 0, SMILES [H]O[H]
- (3R)-hydroxy-(11Z,14Z)-eicosadienoyl-CoA (MNXM145826; chebi:76408), C41H66N7O18P3S, charge -4, SMILES CCCCC/C=C\C/C=C\CCCCCCC[C@@H](O)CC(=O)SCCNC(=O)CCNC(=O)[C@H](O)C(C)(C)COP(=O)([O-])OP(=O)([O-])OC[C@H]1O[C@@H](N2C=NC3=C2N=CN=C3N)[C@H](O)[C@@H]1OP(=O)([O-])[O-]

The same reaction in each source database:
- MetaCyc: (3R,11Z,14Z)-3-hydroxyicosadienoyl-CoA => (2E,11Z,14Z)-icosa-2,11,14-trienoyl-CoA + H2O
- Rhea: (3R)-hydroxy-(11Z,14Z)-eicosadienoyl-CoA = (2E,11Z,14Z)-eicosatrienoyl-CoA + H2O
- ModelSEED: (3R)-hydroxy-20:2delta11,14 = H2O + (2E,11Z,14Z)-icosa-2,11,14-trienoyl-CoA
- VMH: (3S)-hydroxy-eicosa-cis,cis-11,14-dienoyl-CoA => Water + trans,cis,cis-2,11,14-eicosatrienoyl-CoA

Names: very-long-chain (3R)-3-hydroxyacyl-CoA dehydratase
EC numbers: 4.2.1.134 (very-long-chain (3R)-3-hydroxyacyl-CoA dehydratase)
Source identifiers: MetaCyc RXN-16096, Rhea 39303, ModelSEED rxn43898, VMH RE3163C, VMH RE3163R
MetaNetX MNXR119844
